Reaction: 2,4-diacetamido-2,4,6-trideoxy-beta-L-altrose (MNXM2913) + phosphoenolpyruvate (MNXM73) + H2O (WATER) = pseudaminate (MNXM3087) + phosphate (MNXM9)
Mass and charge balanced.

The same reaction in each source database:
- KEGG: 2,4-Bis(acetamido)-2,4,6-trideoxy-beta-L-altropyranose + Phosphoenolpyruvate + H2O <=> Pseudaminic acid + Orthophosphate
- MetaCyc: phosphoenolpyruvate + 2,4-diacetamido-2,4,6-trideoxy-beta-L-altropyranose + H2O => pseudaminate + phosphate
- Rhea: 2,4-diacetamido-2,4,6-trideoxy-beta-L-altrose + phosphoenolpyruvate + H2O = pseudaminate + phosphate
- ModelSEED: H2O + Phosphoenolpyruvate + 2,4-Bis(acetamido)-2,4,6-trideoxy-beta-L-altropyranose = Phosphate + Pseudaminic acid
- ModelSEED: H2O + Phosphoenolpyruvate + 2,4-bis(acetylamino)-2,4,6-trideoxy-beta-L-altropyranose = Phosphate + Pseudaminic acid

Names: phosphoenolpyruvate:2,4-bis(acetylamino)-2,4,6-trideoxy-beta-L-altropyranose transferase (phosphate-hydrolysing, 2,7-acetylamino-transfering, 2-carboxy-2-oxoethyl-forming); R09841; NeuB3; PseI; RXN-10002.c; pseudaminic acid synthase
EC numbers: 2.5.1.97 (pseudaminic acid synthase)
Source identifiers: KEGG R09841, MetaCyc RXN-10002, Rhea 31631, ModelSEED rxn16682, ModelSEED rxn20799
MetaNetX MNXR113242
